proteinogenic amino acid (Homo sapiens): relations recorded in HumanCyc
Pathway Commons derived these pairs by rule from the database's reactions. Any PMIDs belong to those reactions, and may not test the pair.

proteinogenic amino acid is produced from 2-oxo monocarboxylic acid; L-ornithinium(1+).
proteinogenic amino acid is used to produce 2-oxo monocarboxylic acid; ammonium; hydrogen peroxide.